Pathway: dTMP biosynthesis via salvage pathway
Organism: Aeromonas hydrophila subsp. hydrophila (strain ATCC 7966 / DSM 30187 / BCRC 13018 / CCUG 14551 / JCM 1027 / KCTC 2358 / NCIMB 9240 / NCTC 8049)

Class: Pyrimidine metabolism

Sub-pathway: dTMP from thymine
Step 1 of 2: Thymidine phosphorylase, gene deoA (AHA_3689), UniProt A0KPE3, EC 2.4.2.4
  thymidine + phosphate = 2-deoxy-alpha-D-ribose 1-phosphate + thymine [RHEA:16037]
  Evidence for the pathway: by sequence model
